Pathway: Axon guidance
KEGG reference pathway map04360
Class: Organismal Systems > Development and regeneration

Axon guidance represents a key stage in the formation of neuronal network. Axons are guided by a variety of guidance factors, such as netrins, ephrins, Slits, and semaphorins. These guidance cues are read by growth cone receptors, and signal transduction pathways downstream of these receptors converge onto the Rho GTPases to elicit changes in cytoskeletal organization that determine which way the growth cone will turn.

Interactions and regulation:
  Key: -> activation, -| inhibition, => induced expression, =| repressed expression, --- binding, -+- dissociation, ..> indirect effect, -/- lost interaction, ... state change.
  NTNG1 --- LRRC4C
  NTN1 -> DCC; the complex of DCC + UNC5
  DCC -> PLCG1/PLCG2
  DCC -> PTK2 (phosphorylation)
  DCC --- NCK1
  NCK1 --- PAK1 group (PAK1, PAK2, PAK3, PAK4, PAK5, PAK6)
  PTK2 -> FYN; SRC
  SRC -> RAC1/RAC2/RAC3; CDC42
  CDC42 -> PAK1 group; ABLIM
  RAC1/RAC2/RAC3 -> PAK1 group; ABLIM
  FYN -> RAC1/RAC2/RAC3; CDC42
  FYN -| RHOA
  RHOA -> ROCK1/ROCK2
  PLCG1/PLCG2 -> Calcium cation (indirect effect)
  Calcium cation -> PPP3C/PPP3R
  PPP3C/PPP3R -> NFATC2/NFATC3/NFATC4 (dephosphorylation)
  NTNG2 --- LRRC4
  RGMA -> NEO1
  RGMA -| LRIG2
  NEO1 -> PTK2
  NEO1 --- ARHGEF12
  PTK2 -> RHOA (indirect effect)
  ROCK1/ROCK2 -> MYL5/MYL9/MYL12 (phosphorylation)
  LRIG2 --- NEO1
  PTK2 -> DCC; UNC5 (phosphorylation)
  UNC5 --- PTPN11
  SRC -> DCC; UNC5 (phosphorylation)
  EFNA -> RASA1; FYN; EPHA1 group (EPHA1, EPHA2, EPHA3, EPHA4, EPHA5, EPHA6, EPHA7, EPHA8)
  EPHA1 group -> ABL1; RASA1; NGEF
  NGEF -> RHOA
  NGEF -| RAC1/RAC2/RAC3; CDC42
  RASA1 -| HRAS/KRAS/NRAS
  HRAS/KRAS/NRAS -> ERK (indirect effect)
  ABL1 -> ENAH
  EFNB -> NCK2; EPHB1 group (EPHB1, EPHB2, EPHB3, EPHB4, EPHB6)
  EFNB --- RGS3
  RGS3 -| GNAI
  NCK2 -> PTK2
  EPHB1 group -> ABL1; RASA1; NGEF
  CXCL12 -> CXCR4
  CXCR4 -> GNAI
  SLIT1 -> ROBO2; ROBO1
  ROBO1 -> SRGAP; the complex of NCK2 + PAK1 group
  the complex of NCK2 + PAK1 group -> RAC1/RAC2/RAC3
  SRGAP -| CDC42
  ROBO2 -> SRGAP; the complex of NCK2 + PAK1 group
  SLIT2 -> ROBO2; ROBO1
  ROBO3 -| ROBO1
  ABL1 -> ENAH; ROBO2; ROBO1 (phosphorylation)
  PAK1 group --- NCK2
  SEMA3 -> NRP1
  L1CAM -> NRP1
  FES -> PLXNA; the complex of DPYSL2 + DPYSL5 (phosphorylation)
  PLXNA -> RAC1/RAC2/RAC3
  PLXNA --- RND1; NRP1
  PAK1 group -> LIMK1/LIMK2 (phosphorylation)
  LIMK1/LIMK2 -| CFL (phosphorylation)
  RND1 -| RHOA
  FYN -> PLXNA; CDK5 (phosphorylation)
  CDK5 -> DPYSL2 (phosphorylation)
  RHOD -| RND1
  RHOD --- PLXNA
  DPYSL5 --- DPYSL2
  GSK3B -> DPYSL2 (phosphorylation)
  SEMA4 -> PLXNB
  PLXNB -| RAC1/RAC2/RAC3; RRAS
  PLXNB --- MET; RND1; ARHGEF12
  RRAS -> RHOA
  RHOA -> RAF1 (indirect effect)
  ARHGEF12 -> RHOA
  RND1 -> RHOA
  SEMA7 -> PLXNC; ITGB1
  ITGB1 -> PTK2 (indirect effect)
  PTK2 -> ERK (indirect effect)
  SHH -> PTCH1; BOC
  PTCH1 -> SMO
  SMO -> PRKCA
  SMO -> Calcium cation (indirect effect)
  Calcium cation -> PRKCA
  PRKCA -> ILK (phosphorylation)
  BOC -> SMO
  SMO -> FYN/SRC (phosphorylation, indirect effect)
  WNT5 -> FZD3; RYK
  RYK -> Calcium cation (indirect effect)
  Calcium cation -> CAMK2
  FZD3 -> Calcium cation (indirect effect)
  WNT4 -> FZD3
  FZD3 -> PIK3CA_B_D/PIK3R1_2_3 (indirect effect)
  PIK3CA_B_D/PIK3R1_2_3 -> PDPK1 (indirect effect)
  PDPK1 -> the complex of PRKCZ + PARD6 + PARD3 (indirect effect)
  the complex of PRKCZ + PARD6 + PARD3 -| GSK3B (phosphorylation)
  the complex of BMP7 + GDF7 -> the complex of BMPR1B + BMPR2
  the complex of BMPR1B + BMPR2 -> LIMK1
  LIMK1 -| CFL (phosphorylation)
  TRPC1 group (TRPC1, TRPC3, TRPC4, TRPC5, TRPC6) -> BMPR2
  PPP3C/PPP3R -> SSH
  SSH -> CFL (dephosphorylation)
  PARD3 --- the complex of PRKCZ + PARD6

Orthologs on the map:
  wingless-type MMTV integration site family, member 4 (WNT4, K00408): human WNT4
  wingless-type MMTV integration site family, member 5 (WNT5, K00444): human WNT5A, WNT5B
  phosphatidylinositol-4,5-bisphosphate 3-kinase catalytic subunit alpha/beta/delta (PIK3CA_B_D, K00922) [EC 2.7.1.153]: human PIK3CA, PIK3CB, PIK3CD, PIK3CG
  phosphatidylinositol phospholipase C, gamma-1 (PLCG1, K01116) [EC 3.1.4.11]: human PLCG1
  cyclin-dependent kinase 5 (CDK5, K02090) [EC 2.7.11.22]: human CDK5
  frizzled 3 (FZD3, K02329): human FZD3
  phosphoinositide-3-kinase regulatory subunit alpha/beta/delta (PIK3R1_2_3, K02649): human P3R3URF-PIK3R3, PIK3R5, PIK3R1, PIK3R2, PIK3R3
  classical protein kinase C alpha type (PRKCA, K02677) [EC 2.7.11.13]: human PRKCA, PRKCB, PRKCG; budding yeast PKC1
  GTPase HRas (HRAS, K02833): human HRAS
  glycogen synthase kinase 3 beta (GSK3B, K03083) [EC 2.7.11.26]: human GSK3B
  C-X-C chemokine receptor type 4 (CXCR4, CD184, K04189): human CXCR4
  partitioning defective protein 3 (PARD3, K04237): human PARD3
  serine/threonine-protein phosphatase 2B catalytic subunit (PPP3C, CNA, K04348) [EC 3.1.3.16]: human PPP3CA, PPP3CB, PPP3CC; budding yeast CNA1, CMP2
  Ras GTPase-activating protein 1 (RASA1, RASGAP, K04352): human RASA1
  RAF proto-oncogene serine/threonine-protein kinase (RAF1, K04366) [EC 2.7.11.1]: human RAF1
  mitogen-activated protein kinase 1/3 (ERK, MAPK1_3, K04371) [EC 2.7.11.24]: human MAPK1, MAPK3; budding yeast FUS3, KSS1
  Ras-related C3 botulinum toxin substrate 1 (RAC1, K04392): human RAC1
  cell division control protein 42 (CDC42, K04393): human CDC42; budding yeast CDC42
  p21-activated kinase 1 (PAK1, K04409) [EC 2.7.11.1]: human PAK1; budding yeast STE20
  p21-activated kinase 2 (PAK2, K04410) [EC 2.7.11.1]: human PAK2
  Ras homolog gene family, member A (RHOA, K04513): human RHOA; budding yeast RHO1
  Rho-associated protein kinase 1 (ROCK1, K04514) [EC 2.7.11.39]: human ROCK1, ROCK2
  calcium/calmodulin-dependent protein kinase (CaM kinase) II (CAMK2, K04515) [EC 2.7.11.17]: human CAMK2A, CAMK2B, CAMK2D, CAMK2G
  guanine nucleotide-binding protein G(i) subunit alpha (GNAI, K04630): human GNAI1, GNAI2, GNAI3; budding yeast GPA2
  bone morphogenetic protein receptor type-2 (BMPR2, K04671) [EC 2.7.11.30]: human BMPR2
  transient receptor potential cation channel subfamily C member 1 (TRPC1, K04964): human TRPC1
  transient receptor potential cation channel subfamily C member 3 (TRPC3, K04966): human TRPC3
  transient receptor potential cation channel subfamily C member 4 (TRPC4, K04967): human TRPC4
  transient receptor potential cation channel subfamily C member 5 (TRPC5, K04968): human TRPC5
  transient receptor potential cation channel subfamily C member 6 (TRPC6, K04969): human TRPC6
  proto-oncogene tyrosine-protein kinase Met (MET, HGFR, K05099) [EC 2.7.10.1]: human MET
  Eph receptor A1 (EPHA1, EPH, K05102) [EC 2.7.10.1]: human EPHA1
  Eph receptor A2 (EPHA2, ECK, K05103) [EC 2.7.10.1]: human EPHA2
  Eph receptor A3 (EPHA3, HEK, K05104) [EC 2.7.10.1]: human EPHA3
  Eph receptor A4 (EPHA4, SEK, K05105) [EC 2.7.10.1]: human EPHA4
  Eph receptor A5 (EPHA5, EHK1, K05106) [EC 2.7.10.1]: human EPHA5
  Eph receptor A6 (EPHA6, EHK2, K05107) [EC 2.7.10.1]: human EPHA6
  EphA7 (EPHA7, EHK3, K05108) [EC 2.7.10.1]: human EPHA7
  Eph receptor A8 (EPHA8, EEK, K05109) [EC 2.7.10.1]: human EPHA8
  Eph receptor B1 (EPHB1, ELK, K05110) [EC 2.7.10.1]: human EPHB1
  Eph receptor B2 (EPHB2, ERK, K05111) [EC 2.7.10.1]: human EPHB2
  Eph receptor B3 (EPHB3, HEK2, K05112) [EC 2.7.10.1]: human EPHB3
  Eph receptor B4 (EPHB4, HTK, K05113) [EC 2.7.10.1]: human EPHB4
  Eph receptor B6 (EPHB6, K05114) [EC 2.7.10.1]: human EPHB6
  RYK receptor-like tyrosine kinase (RYK, K05128) [EC 2.7.10.1]: human RYK
  ephrin-A (EFNA, K05462): human EFNA4-EFNA3, EFNA1, EFNA2, EFNA3, EFNA4, EFNA5
  ephrin-B (EFNB, K05463): human EFNB1, EFNB2, EFNB3
  tyrosine-protein kinase Fyn (FYN, K05703) [EC 2.7.10.2]: human FYN
  tyrosine-protein kinase Src (SRC, K05704) [EC 2.7.10.2]: human SRC
  integrin beta 1 (ITGB1, CD29, K05719): human ITGB1
  focal adhesion kinase 1 (PTK2, FAK, K05725) [EC 2.7.10.2]: human PTK2
  p21-activated kinase 3 (PAK3, MRX30, K05733) [EC 2.7.11.1]: human PAK3
  p21-activated kinase 4 (PAK4, K05734) [EC 2.7.11.1]: human PAK4
  p21-activated kinase 6 (PAK6, K05735) [EC 2.7.11.1]: human BUB1B-PAK6, PAK6
  p21-activated kinase 5 (PAK5, PAK7, K05736) [EC 2.7.11.1]: human PAK5
  LIM domain kinase 1 (LIMK1, K05743) [EC 2.7.11.1]: human LIMK1
  LIM domain kinase 2 (LIMK2, K05744) [EC 2.7.11.1]: human LIMK2
  enabled (ENAH, MENA, K05746): human ENAH
  cofilin (CFL, K05765): human CFL1, CFL2; budding yeast COF1
  protein phosphatase slingshot (SSH, K05766) [EC 3.1.3.16, 3.1.3.48]: human SSH1, SSH3, SSH2
  phosphatidylinositol phospholipase C, gamma-2 (PLCG2, K05859) [EC 3.1.4.11]: human PLCG2
  partitioning defective protein 6 (PARD6, K06093): human PARD6A, PARD6G, PARD6B
  patched 1 (PTCH1, K06225): human PTCH1
  smoothened (SMO, K06226): human SMO
  serine/threonine-protein phosphatase 2B regulatory subunit (PPP3R, CNB, K06268): human CHP1, PPP3R1, PPP3R2, CHP2; budding yeast CNB1
  integrin-linked kinase (ILK, K06272) [EC 2.7.11.1]: human ILK
  3-phosphoinositide dependent protein kinase-1 (PDPK1, K06276) [EC 2.7.11.1]: human PDPK1; budding yeast PKH3, PKH1, PKH2
  semaphorin 4 (SEMA4, CD100, K06521): human SEMA4F, SEMA4D, SEMA4B, SEMA4C, SEMA4G, SEMA4A
  semaphorin 7 (SEMA7, CD108, K06529): human SEMA7A
  L1 cell adhesion molecule (L1CAM, CD171, K06550): human L1CAM
  plexin C (PLXNC, CD232, K06572): human PLXNC1
  abelson tyrosine-protein kinase 1 (ABL1, K06619) [EC 2.7.10.2]: human ABL1
  neuropilin 1 (NRP1, CD304, K06724): human NRP1
  roundabout, axon guidance receptor 1 (ROBO1, K06753): human ROBO1
  roundabout, axon guidance receptor 2 (ROBO2, K06754): human ROBO2
  roundabout, axon guidance receptor 3 (ROBO3, K06755): human ROBO3
  deleted in colorectal carcinoma (DCC, K06765): human DCC
  neogenin (NEO1, K06766): human NEO1
  plexin A (PLXNA, K06820): human PLXNA1, PLXNA2, PLXNA3, PLXNA4
  plexin B (PLXNB, K06821): human PLXNB2, PLXNB1, PLXNB3
  slit 1 (SLIT1, K06838): human SLIT1
  slit 2 (SLIT2, K06839): human SLIT2
  semaphorin 3 (SEMA3, K06840): human SEMA3A, SEMA3C, SEMA3D, SEMA3G, SEMA3F, SEMA3B, SEMA3E
  semaphorin 5 (SEMA5, K06841): human SEMA5B, SEMA5A
  semaphorin 6 (SEMA6, K06842): human SEMA6C, SEMA6B, SEMA6A, SEMA6D
  netrin 1 (NTN1, K06843): human NTN1
  netrin 3 (NTN3, K06844): human NTN3
  netrin 4 (NTN4, K06845): human NTN4
  slit 3 (SLIT3, K06850): human SLIT3
  tyrosine-protein phosphatase non-receptor type 11 (PTPN11, SHP2, K07293) [EC 3.1.3.48]: human PTPN11
  NCK adaptor protein 1 (NCK1, K07365): human NCK1, NCK2
  actin-binding LIM protein (ABLIM, K07520): human ABLIM3, ABLIM1, ABLIM2
  netrin receptor unc-5 (UNC5, K07521): human UNC5D, UNC5B, UNC5C, UNC5A
  netrin-G1 (NTNG1, K07522): human NTNG1
  netrin-G1 ligand (LRRC4C, NGL1, K07523): human LRRC4C
  regulator of G-protein signalling 3 (RGS3, K07524): human RGS3
  neuronal guanine nucleotide exchange factor (NGEF, EPHEXIN, K07525): human NGEF
  SLIT-ROBO Rho GTPase activating protein (SRGAP, K07526): human SRGAP2, SRGAP1, SRGAP3
  tyrosine-protein kinase Fes/Fps (FES, FPS, K07527) [EC 2.7.10.2]: human FES
  dihydropyrimidinase-related protein 2 (DPYSL2, CRMP2, K07528): human DPYSL2
  dihydropyrimidinase-related protein 5 (DPYSL5, CRAM, K07529): human DPYSL5
  Ras homolog gene family, member D (RHOD, K07530): human RHOD
  Rho family GTPase 1 (RND1, K07531): human RND1
  Rho guanine nucleotide exchange factor 12 (ARHGEF12, LARG, K07532): human ARHGEF12
  GTPase KRas (KRAS, KRAS2, K07827): human KRAS; budding yeast RAS2, RAS1
  GTPase NRas (NRAS, K07828): human NRAS
  Ras-related protein R-Ras (RRAS, K07829): human RRAS
  Ras-related C3 botulinum toxin substrate 2 (RAC2, K07860): human RAC2
  Ras-related C3 botulinum toxin substrate 3 (RAC3, K07861): human RAC3
  C-X-C motif chemokine 12 (CXCL12, K10031): human CXCL12
  sonic hedgehog (SHH, K11988): human SHH
  myosin regulatory light chain 5 (MYL5, K12753): human MYL5
  myosin regulatory light chain 9 (MYL9, K12755): human MYL9
  myosin regulatory light chain 12 (MYL12, K12757): human MYL12B, MYL12A
  bone morphogenetic protein receptor type-1B (BMPR1B, ALK6, K13578) [EC 2.7.11.30]: human BMPR1B
  netrin-G2 ligand (LRRC4, NGL2, K16351): human LRRC4
  netrin-G2 (NTNG2, K16359): human NTNG2
  bone morphogenetic protein 7 (BMP7, K16621): human BMP7
  nuclear factor of activated T-cells, cytoplasmic 2 (NFATC2, NFAT1, K17332): human NFATC2
  nuclear factor of activated T-cells, cytoplasmic 3 (NFATC3, NFAT4, K17333): human NFATC3
  nuclear factor of activated T-cells, cytoplasmic 4 (NFATC4, NFAT3, K17334): human NFATC4
  Rho-associated protein kinase 2 (ROCK2, K17388) [EC 2.7.11.39]: human ROCK2
  atypical protein kinase C zeta type (PRKCZ, K18952) [EC 2.7.11.13]: human PRKCZ
  NCK adaptor protein 2 (NCK2, GRB4, K19862): human NCK2
  growth differentiation factor 7 (GDF7, K20013): human GDF7
  brother of CDO (BOC, K20020): human BOC
  repulsive guidance molecule A (RGMA, K23096): human RGMA
  leucine-rich repeats and immunoglobulin-like domains protein 2 (LRIG2, K24609): human LRIG2

Compounds:
  Calcium cation (C00076)

Related pathways:
  MAPK signaling pathway (map04010)
  Cytokine-cytokine receptor interaction (map04060)
  Wnt signaling pathway (map04310)
  Regulation of actin cytoskeleton (map04810)

Cross-references:
  GO: 0007411

References:
  Guan KL and Rao Y. Signalling mechanisms mediating neuronal responses to guidance cues. Nat Rev Neurosci 4:941-56 (2003) doi:10.1038/nrn1254
  Govek EE et al. The role of the Rho GTPases in neuronal development. Genes Dev 19:1-49 (2005) doi:10.1101/gad.1256405
  Huber AB et al. Signaling at the growth cone: ligand-receptor complexes and the control of axon growth and guidance. Annu Rev Neurosci 26:509-63 (2003) doi:10.1146/annurev.neuro.26.010302.081139
  Negishi M et al. Plexins: axon guidance and signal transduction. Cell Mol Life Sci 62:1363-71 (2005) doi:10.1007/s00018-005-5018-2
  Huot J. Ephrin signaling in axon guidance. Prog Neuropsychopharmacol Biol Psychiatry 28:813-8 (2004) doi:10.1016/j.pnpbp.2004.05.025
  Patel BN and Van Vactor DL. Axon guidance: the cytoplasmic tail. Curr Opin Cell Biol 14:221-9 (2002) doi:10.1016/S0955-0674(02)00308-3
  Yu TW and Bargmann CI. Dynamic regulation of axon guidance. Nat Neurosci 4 Suppl:1169-76 (2001) doi:10.1038/nn748
  Dickson BJ. Molecular mechanisms of axon guidance. Science 298:1959-64 (2002) doi:10.1126/science.1072165
  Barallobre MJ et al. The Netrin family of guidance factors: emphasis on Netrin-1 signalling. Brain Res Brain Res Rev 49:22-47 (2005) doi:10.1016/j.brainresrev.2004.11.003
  Sabatier C et al. The divergent Robo family protein rig-1/Robo3 is a negative regulator of slit responsiveness required for midline crossing by commissural axons. Cell 117:157-69 (2004) doi:10.1016/S0092-8674(04)00303-4
  Fujita Y and Yamashita T. Axon growth inhibition by RhoA/ROCK in the central nervous system. Front Neurosci 8:338 (2014) doi:10.3389/fnins.2014.00338
  Yamashita T et al. Neogenin and repulsive guidance molecule signaling in the central nervous system. Curr Opin Neurobiol 17:29-34 (2007) doi:10.1016/j.conb.2006.12.001
  van Erp S et al. Lrig2 Negatively Regulates Ectodomain Shedding of Axon Guidance Receptors by ADAM Proteases. Dev Cell 35:537-552 (2015) doi:10.1016/j.devcel.2015.11.008
  PubMed ids linked to this entry: 11687826, 11891122, 12471249, 12677003, 14682358, 15084255, 15363605, 15630019, 15818466, 15960985, 17169551, 25374504, 26651291
